Curated chemical-gene interactions, Comparative Toxicogenomics Database
Organism: Homo sapiens

The compound results in decreased activity of protein:
- SLC27A2 (PMID 30547786)

Effects on cell and tissue processes:
- the compound results in decreased lipid transport involved in lipid storage, in Hep G2 Cells (PMID 30547786)

Compound: 5'-bromo-5-phenyl-spiro(3H-1,3,4-thiadiazole-2,3'-indoline)-2'-one (MeSH C000604698)
